Thyroid
Organism: Homo sapiens
Source: PanglaoDB, organ

Members (14):
1. ASGR1, CDH16, DIO1, FOXE1, IYD, KCNIP3, PRLR, SLC16A11, SLC26A7, SLC6A4, TG, TPO, TSHR, TTF1